Estradiol (part 5 of 14)
Rattus norvegicus, Comparative Toxicogenomics Database, MeSH D004958

- [Testosterone co-treated with Estradiol] affects the reaction [estradiol-17 beta-benzoate results in increased expression of DNMT3A mRNA] (PMID 22109888)
- [Testosterone co-treated with Estradiol] affects the reaction [bisphenol A results in increased expression of DNMT3B mRNA] (PMID 22109888)
- [Testosterone co-treated with Estradiol] affects the reaction [estradiol-17 beta-benzoate results in increased expression of DNMT3B mRNA] (PMID 22109888)
- [estradiol 3-benzoate co-treated with [Testosterone co-treated with Estradiol]] results in increased expression of DOCK11 mRNA (PMID 32741896)
- [estradiol 3-benzoate co-treated with [Testosterone co-treated with Estradiol]] results in increased expression of DOCK2 mRNA (PMID 32741896)
- [estradiol 3-benzoate co-treated with [Testosterone co-treated with Estradiol]] results in increased expression of DOCK4 mRNA (PMID 32741896)
- [Testosterone co-treated with Estradiol] results in increased expression of DOCK4 mRNA (PMID 32741896)
- [estradiol 3-benzoate co-treated with [Testosterone co-treated with Estradiol]] results in increased expression of DOK2 mRNA (PMID 32741896)
- [estradiol 3-benzoate co-treated with [Testosterone co-treated with Estradiol]] results in increased expression of DOK3 mRNA (PMID 32741896)
- [Testosterone co-treated with Estradiol] results in increased expression of DOK6 mRNA (PMID 32741896)
- [estradiol 3-benzoate co-treated with [Testosterone co-treated with Estradiol]] results in increased expression of DPEP2 mRNA (PMID 32741896)
- [estradiol 3-benzoate co-treated with [Testosterone co-treated with Estradiol]] results in increased expression of DPP4 mRNA (PMID 32741896)
- [bisphenol A co-treated with Estradiol] results in increased expression of DPYD mRNA (PMID 26496021)
- [bisphenol A co-treated with Estradiol] results in decreased expression of DSC1 mRNA (PMID 26496021)
- [estradiol 3-benzoate co-treated with [Testosterone co-treated with Estradiol]] results in decreased expression of DSC1 mRNA (PMID 32741896)
- [Testosterone co-treated with Estradiol] results in decreased expression of DSC1 mRNA (PMID 32741896)
- [bisphenol A co-treated with Estradiol] results in decreased expression of DTNB mRNA (PMID 26496021)
- [bisphenol A co-treated with Estradiol] results in decreased expression of DTX2-PS1 mRNA (PMID 26496021)
- [bisphenol A co-treated with Estradiol] results in increased expression of DTX3L mRNA (PMID 26496021)
- [estradiol 3-benzoate co-treated with [Testosterone co-treated with Estradiol]] results in increased expression of DTX4 mRNA (PMID 32741896)
- [estradiol 3-benzoate co-treated with [Testosterone co-treated with Estradiol]] results in increased expression of DUOX1 mRNA (PMID 32741896)
- [estradiol 3-benzoate co-treated with [Testosterone co-treated with Estradiol]] results in increased expression of DUOX2 mRNA (PMID 32741896)
- [estradiol 3-benzoate co-treated with [Testosterone co-treated with Estradiol]] results in increased expression of DUOXA1 mRNA (PMID 32741896)
- [estradiol 3-benzoate co-treated with [Testosterone co-treated with Estradiol]] results in increased expression of DUOXA2 mRNA (PMID 32741896)
- [estradiol 3-benzoate co-treated with [Testosterone co-treated with Estradiol]] results in increased expression of DUSP18 mRNA (PMID 32741896)
- [bisphenol A co-treated with Estradiol] results in increased expression of DUSP5 mRNA (PMID 26496021)
- [bisphenol A co-treated with Estradiol] results in increased expression of DYNC2LI1 mRNA (PMID 26496021)
- [Testosterone co-treated with Estradiol] results in increased expression of DYNC2LI1 mRNA (PMID 32741896)
- [bisphenol A co-treated with Estradiol] results in decreased expression of DYNLL2 mRNA (PMID 26496021)
- [estradiol 3-benzoate co-treated with [Testosterone co-treated with Estradiol]] results in increased expression of E2F7 mRNA (PMID 32741896)
- [estradiol 3-benzoate co-treated with [Testosterone co-treated with Estradiol]] results in increased expression of E2F8 mRNA (PMID 32741896)
- [estradiol 3-benzoate co-treated with [Testosterone co-treated with Estradiol]] results in increased expression of EBF1 mRNA (PMID 32741896)
- [estradiol 3-benzoate co-treated with [Testosterone co-treated with Estradiol]] results in increased expression of EBF3 mRNA (PMID 32741896)
- [estradiol 3-benzoate co-treated with [Testosterone co-treated with Estradiol]] results in increased expression of EBI3 mRNA (PMID 32741896)
- [Estradiol co-treated with Testosterone] results in increased expression of ECE1 mRNA (PMID 11375906)
- [Estradiol co-treated with Plant Preparations] results in increased expression of ECEL1 mRNA (PMID 26945725)
- [estradiol 3-benzoate co-treated with [Testosterone co-treated with Estradiol]] results in increased expression of ECT2 mRNA (PMID 32741896)
- [bisphenol A co-treated with Estradiol] results in decreased expression of EDARADD mRNA (PMID 26496021)
- [bisphenol A co-treated with Estradiol] results in decreased expression of EEF1D mRNA (PMID 26496021)
- [bisphenol A co-treated with Estradiol] results in decreased expression of EEF2 mRNA (PMID 26496021)
- [estradiol 3-benzoate co-treated with [Testosterone co-treated with Estradiol]] results in decreased expression of EFCAB12 mRNA (PMID 32741896)
- [estradiol 3-benzoate co-treated with [Testosterone co-treated with Estradiol]] results in increased expression of EFNB2 mRNA (PMID 32741896)
- Cycloheximide promotes the reaction [[EGF protein co-treated with Estradiol] results in increased expression of FOS mRNA] (PMID 12632255)
- Dactinomycin inhibits the reaction [[EGF protein co-treated with Estradiol] results in increased expression of FOS mRNA] (PMID 12632255)
- Dexamethasone promotes the reaction [[EGF protein co-treated with Estradiol] results in increased expression of FOS mRNA] (PMID 12632255)
- [EGF protein co-treated with Estradiol] results in increased expression of FOS mRNA (PMID 12632255)
- Estradiol promotes the reaction [EGF protein results in increased expression of MYC mRNA] (PMID 12632255)
- INS1 protein promotes the reaction [[EGF protein co-treated with Estradiol] results in increased expression of FOS mRNA] (PMID 12632255)
- [bisphenol A co-treated with Estradiol] results in increased expression of EGFL6 mRNA (PMID 26496021)
- Dactinomycin inhibits the reaction [Estradiol results in increased expression of EGFR protein] (PMID 8888411)
- Dactinomycin inhibits the reaction [Estradiol results in increased expression of EGR1 mRNA] (PMID 1717835)
- [estradiol 3-benzoate co-treated with [Testosterone co-treated with Estradiol]] results in increased expression of EGR2 mRNA (PMID 32741896)
- [bisphenol A co-treated with Estradiol] results in decreased expression of EHHADH mRNA (PMID 26496021)
- [estradiol 3-benzoate co-treated with [Testosterone co-treated with Estradiol]] results in decreased expression of EHHADH mRNA (PMID 32741896)
- [bisphenol A co-treated with Estradiol] results in decreased expression of EIF1B mRNA (PMID 26496021)
- [bisphenol A co-treated with Estradiol] results in decreased expression of EIF3K mRNA (PMID 26496021)
- [bisphenol A co-treated with Estradiol] results in decreased expression of EIF3L mRNA (PMID 26496021)
- [estradiol 3-benzoate co-treated with [Testosterone co-treated with Estradiol]] results in increased expression of EIF4E3 mRNA (PMID 32741896)
- [Estradiol co-treated with Progesterone co-treated with Methylnitrosourea] results in increased phosphorylation of EIF4EBP1 protein (PMID 22465879)
- [bisphenol A co-treated with Estradiol] results in decreased expression of ELAPOR2 mRNA (PMID 26496021)
- [estradiol 3-benzoate co-treated with [Testosterone co-treated with Estradiol]] results in decreased expression of ELAPOR2 mRNA (PMID 32741896)
- [bisphenol A co-treated with Estradiol] results in decreased expression of ELF5 mRNA (PMID 26496021)
- [estradiol 3-benzoate co-treated with [Testosterone co-treated with Estradiol]] results in decreased expression of ELF5 mRNA (PMID 32741896)
- [Estradiol co-treated with Plant Preparations] results in increased expression of ELFN1 mRNA (PMID 26945725)
- [bisphenol A co-treated with Estradiol] results in decreased expression of ELMO2 mRNA (PMID 26496021)
- [estradiol 3-benzoate co-treated with [Testosterone co-treated with Estradiol]] results in decreased expression of ELMOD1 mRNA (PMID 32741896)
- [bisphenol A co-treated with Estradiol] results in decreased expression of ELOVL5 mRNA (PMID 26496021)
- [bisphenol A co-treated with Estradiol] results in decreased expression of EMB mRNA (PMID 26496021)
- [Estradiol co-treated with Plant Preparations] results in decreased expression of EMID1 mRNA (PMID 26945725)
- [Testosterone co-treated with Estradiol] results in increased expression of ENAM mRNA (PMID 32741896)
- [bisphenol A co-treated with Estradiol] results in decreased expression of ENDOU mRNA (PMID 26496021)
- [bisphenol A co-treated with Estradiol] results in increased expression of ENPP1 mRNA (PMID 26496021)
- [Estradiol co-treated with Plant Preparations] results in decreased expression of ENPP2 mRNA (PMID 26945725)
- [bisphenol A co-treated with Estradiol] results in increased expression of ENPP4 mRNA (PMID 26496021)
- [bisphenol A co-treated with Estradiol] results in increased expression of ENTPD8 mRNA (PMID 26496021)
- [estradiol 3-benzoate co-treated with [Testosterone co-treated with Estradiol]] results in increased expression of ENTPD8 mRNA (PMID 32741896)
- [bisphenol A co-treated with Estradiol] results in decreased expression of ENTREP2 mRNA (PMID 26496021)
- [estradiol 3-benzoate co-treated with [Testosterone co-treated with Estradiol]] results in increased expression of EOMES mRNA (PMID 32741896)
- [estradiol 3-benzoate co-treated with [Testosterone co-treated with Estradiol]] results in increased expression of EPHA5 mRNA (PMID 32741896)
- [bisphenol A co-treated with Estradiol] results in decreased expression of EPHX1 mRNA (PMID 26496021)
- [estradiol 3-benzoate co-treated with [Testosterone co-treated with Estradiol]] results in increased expression of EPSTI1 mRNA (PMID 32741896)
- [bisphenol A co-treated with Estradiol] results in increased expression of ERAP1 mRNA (PMID 26496021)
- Fulvestrant inhibits the reaction [Estradiol results in decreased expression of EREG mRNA] (PMID 23209616)
- [bisphenol A co-treated with Estradiol] results in increased expression of ERG28 mRNA (PMID 26496021)
- [bisphenol A co-treated with Estradiol] results in increased expression of ERN2 mRNA (PMID 26496021)
- [estradiol 3-benzoate co-treated with [Testosterone co-treated with Estradiol]] results in increased expression of ERP27 mRNA (PMID 32741896)
- 3-phenoxybenzoic acid inhibits the reaction [Estradiol results in increased expression of ESR1 mRNA] (PMID 24388911)
- alpha-hexachlorocyclohexane inhibits the reaction [Estradiol binds to ESR1 protein] (PMID 10580743)
- [alpha-Tocopherol co-treated with beta-Tocopherol co-treated with gamma-Tocopherol co-treated with delta-tocopherol] affects the reaction [Estradiol affects the expression of ESR1 mRNA] (PMID 22389237)
- [alpha-Tocopherol co-treated with beta-Tocopherol co-treated with gamma-Tocopherol co-treated with delta-tocopherol] affects the reaction [Estradiol affects the expression of ESR1 protein] (PMID 22389237)
- Atrazine inhibits the reaction [Estradiol binds to ESR1 protein] (PMID 15056801)
- bisphenol A inhibits the reaction [Estradiol binds to ESR1 protein] (PMID 10580743, 15204698)
- bisphenol A inhibits the reaction [[Estradiol co-treated with Progesterone] results in increased expression of ESR1 protein] (PMID 18653720)
- butylparaben inhibits the reaction [Estradiol binds to ESR1 protein] (PMID 15204698)
- Cadmium Chloride promotes the reaction [Estradiol results in increased expression of ESR1 mRNA] (PMID 24236210)
- Cadmium promotes the reaction [Estradiol results in increased expression of ESR1 mRNA] (PMID 24236210)
- cypermethrin inhibits the reaction [Estradiol results in increased activity of ESR1 protein] (PMID 28531659)
- dibromoacetic acid inhibits the reaction [Estradiol binds to ESR1 protein] (PMID 10580743)
- Diethylstilbestrol inhibits the reaction [Estradiol binds to ESR1 protein] (PMID 15204698)
- Diethylstilbestrol inhibits the reaction [[Estradiol co-treated with Progesterone] results in increased expression of ESR1 protein] (PMID 18653720)
- ESR1 protein results in decreased susceptibility to [Estradiol co-treated with ESR2 protein] (PMID 22166976)
- Estradiol affects the reaction [Oxygen deficiency affects the expression of ESR1 mRNA] (PMID 24333797)
- Estradiol affects the reaction [Oxygen deficiency affects the expression of ESR1 protein] (PMID 24333797)
- [Estradiol binds to ESR1 protein] which affects the localization of KLF4 protein (PMID 21484412)
- [Estradiol binds to ESR1 protein] which results in increased expression of KLF4 (PMID 21484412)
- [Estradiol co-treated with 9,10-Dimethyl-1,2-benzanthracene] results in decreased expression of ESR1 protein (PMID 16891317)
- [Estradiol co-treated with ormeloxifene] promotes the reaction [NCOR1 protein binds to ESR1 protein] (PMID 19460436)
- [Estradiol co-treated with ormeloxifene] promotes the reaction [NRIP1 protein binds to ESR1 protein] (PMID 19460436)
- [Estradiol co-treated with ormeloxifene] results in decreased expression of ESR1 protein (PMID 19460436)
- [Estradiol co-treated with Progesterone] results in decreased expression of ESR1 mRNA (PMID 21277368)
- [Estradiol co-treated with Progesterone] results in decreased expression of ESR1 mRNA alternative form (PMID 16002535)
- [Estradiol co-treated with Progesterone] results in increased expression of ESR1 mRNA (PMID 18653720)
- Estradiol inhibits the reaction [Oxygen deficiency results in decreased expression of ESR1 mRNA] (PMID 24333797)
- Estradiol promotes the reaction [Cadmium Chloride results in increased expression of ESR1 mRNA] (PMID 24236210)
- Estradiol promotes the reaction [Cadmium results in increased expression of ESR1 mRNA] (PMID 24236210)
- Estradiol promotes the reaction [ESR1 protein binds to NCOA1 protein] (PMID 19460436)
- Estradiol promotes the reaction [ESR2 protein alternative form binds to ESR1 protein] (PMID 9492041)
- fipronil inhibits the reaction [Estradiol results in increased activity of ESR1 protein] (PMID 28531659)
- Fulvestrant inhibits the reaction [Estradiol results in increased expression of ESR1 mRNA] (PMID 22558281)
- Genistein inhibits the reaction [Estradiol affects the expression of ESR1 mRNA] (PMID 17049845)
- Heptachlor inhibits the reaction [Estradiol results in increased activity of ESR1 protein] (PMID 28531659)
- Methoxychlor inhibits the reaction [Estradiol binds to ESR1 protein] (PMID 10580743)
- Mitotane inhibits the reaction [Estradiol binds to ESR1 protein] (PMID 10580743)
- Mitotane inhibits the reaction [Estradiol results in increased activity of ESR1 protein] (PMID 28531659)
- o,p'-DDT inhibits the reaction [Estradiol results in increased activity of ESR1 protein] (PMID 28531659)
- ormeloxifene inhibits the reaction [Estradiol promotes the reaction [ESR1 protein binds to NCOA1 protein]] (PMID 19460436)
- [Permethrin co-treated with Estradiol] results in decreased expression of ESR1 (PMID 25048945)
- Pesticides inhibits the reaction [Estradiol results in increased expression of ESR1 mRNA] (PMID 29248852)
- Progesterone inhibits the reaction [Estradiol results in increased expression of ESR1 mRNA] (PMID 19094096)
- Soil Pollutants inhibits the reaction [Estradiol results in increased expression of ESR1 mRNA] (PMID 29248852)
- Tamoxifen inhibits the reaction [Estradiol promotes the reaction [ESR1 protein binds to NCOA1 protein]] (PMID 19460436)
- TS 108 inhibits the reaction [Estradiol results in increased activity of ESR1 protein] (PMID 15671561)
- 2,2',4,4',5-brominated diphenyl ether promotes the reaction [Estradiol results in decreased expression of ESR2 mRNA] (PMID 16414171)
- 5,11-diethyl-5,6,11,12-tetrahydrochrysene-2,8-diol inhibits the reaction [Estradiol results in increased activity of ESR2 protein] (PMID 11583108)
- afimoxifene inhibits the reaction [Estradiol binds to ESR2 protein alternative form] (PMID 9492041)
- [alpha-Tocopherol co-treated with beta-Tocopherol co-treated with gamma-Tocopherol co-treated with delta-tocopherol] affects the reaction [Estradiol affects the expression of ESR2 mRNA] (PMID 22389237)
- Androstane-3,17-diol inhibits the reaction [Estradiol binds to ESR2 protein] (PMID 8650195)
- [Arsenic co-treated with Estradiol co-treated with Triiodothyronine] results in decreased expression of ESR2 mRNA (PMID 27338438)
- [bisphenol A co-treated with Estradiol co-treated with Triiodothyronine] results in increased expression of ESR2 mRNA (PMID 27338438)
- [bisphenol A co-treated with Zearalenone co-treated with Arsenic co-treated with enzacamene co-treated with Estradiol co-treated with Triiodothyronine] results in decreased expression of ESR2 mRNA (PMID 27338438)
- bisphenol A inhibits the reaction [Estradiol binds to ESR2 protein alternative form] (PMID 9492041)
- [bisphenol A results in increased susceptibility to [Estradiol co-treated with Triiodothyronine]] which results in increased expression of ESR2 mRNA (PMID 27338438)
- Coumestrol inhibits the reaction [Estradiol binds to ESR2 protein alternative form] (PMID 9492041)
- Diethylstilbestrol inhibits the reaction [Estradiol binds to ESR2 protein] (PMID 8650195)
- [enzacamene co-treated with Estradiol co-treated with Triiodothyronine] affects the expression of ESR2 mRNA (PMID 27338438)
- ESR2 protein affects the reaction [Estradiol results in increased expression of SLC6A3 protein] (PMID 16451217)
- Estradiol affects the reaction [Oxygen deficiency affects the expression of ESR2 mRNA] (PMID 24333797)
- Estradiol affects the reaction [Oxygen deficiency affects the expression of ESR2 protein] (PMID 24333797)
- Estradiol binds to and results in increased activity of ESR2 protein (PMID 11014220, 8650195)
- [Estradiol co-treated with Progesterone] results in decreased expression of ESR2 mRNA (PMID 21277368)
- [Estradiol co-treated with Tamoxifen] results in increased expression of ESR2 protein (PMID 19460436)
- [Estradiol co-treated with Triiodothyronine] inhibits the reaction [bisphenol A results in decreased expression of ESR2 mRNA] (PMID 27338438)
- [Estradiol co-treated with Triiodothyronine] promotes the reaction [Zearalenone results in decreased expression of ESR2 mRNA] (PMID 27338438)
- Estradiol inhibits the reaction [16 alpha-iodoestradiol binds to ESR2 protein] (PMID 9048584)
- Estradiol inhibits the reaction [Estrogens deficiency results in increased expression of ESR2 protein alternative form] (PMID 30565903)
- Estradiol inhibits the reaction [Oxygen deficiency results in decreased expression of ESR2 mRNA] (PMID 24333797)
- Estradiol inhibits the reaction [Oxygen deficiency results in decreased expression of ESR2 protein] (PMID 24333797)
- Estradiol promotes the reaction [[ESR2 protein binds to FHL1 promoter] which results in decreased expression of FHL1 mRNA] (PMID 20149813)
- Estriol inhibits the reaction [Estradiol binds to ESR2 protein] (PMID 8650195)
- Estriol inhibits the reaction [Estradiol binds to ESR2 protein alternative form] (PMID 9492041)
- Estrone inhibits the reaction [Estradiol binds to ESR2 protein] (PMID 8650195)
- Estrone inhibits the reaction [Estradiol binds to ESR2 protein alternative form] (PMID 9492041)
- Genistein inhibits the reaction [Estradiol affects the expression of ESR2 mRNA] (PMID 17049845)
- Genistein inhibits the reaction [Estradiol binds to ESR2 protein alternative form] (PMID 9492041)
- Methoxychlor inhibits the reaction [Estradiol binds to ESR2 protein alternative form] (PMID 9492041)
- Progesterone inhibits the reaction [Estradiol results in increased expression of ESR2 mRNA] (PMID 19094096)
- Tamoxifen inhibits the reaction [Estradiol binds to ESR2 protein alternative form] (PMID 9492041)
- Tamoxifen inhibits the reaction [Estradiol results in increased activity of ESR2 protein] (PMID 8650195)
- [Zearalenone co-treated with Estradiol co-treated with Triiodothyronine] results in decreased expression of ESR2 mRNA (PMID 27338438)
- [Zearalenone results in increased susceptibility to [Estradiol co-treated with Triiodothyronine]] which results in decreased expression of ESR2 mRNA (PMID 27338438)
- [bisphenol A co-treated with Estradiol] results in increased expression of ESRRB mRNA (PMID 26496021)
- [bisphenol A co-treated with Estradiol] results in decreased expression of ESRRG mRNA (PMID 26496021)
- [bisphenol A co-treated with Estradiol] results in increased expression of ETL4 mRNA (PMID 26496021)
- [bisphenol A co-treated with Estradiol] results in decreased expression of EVA1C mRNA (PMID 26496021)
- [estradiol 3-benzoate co-treated with [Testosterone co-treated with Estradiol]] results in increased expression of EVI2A mRNA (PMID 32741896)
- [estradiol 3-benzoate co-treated with [Testosterone co-treated with Estradiol]] results in increased expression of EVI2B mRNA (PMID 32741896)
- [bisphenol A co-treated with Estradiol] results in increased expression of EXOC3L1 mRNA (PMID 26496021)
- [estradiol 3-benzoate co-treated with [Testosterone co-treated with Estradiol]] results in increased expression of EXOC3L4 mRNA (PMID 32741896)
- [bisphenol A co-treated with Estradiol] results in decreased expression of EXOSC2 mRNA (PMID 26496021)
- [bisphenol A co-treated with Estradiol] results in increased expression of EYA2 mRNA (PMID 26496021)
- [bisphenol A co-treated with Estradiol] results in increased expression of EZH2 mRNA (PMID 25088689)
- [bisphenol A co-treated with Estradiol] results in increased expression of EZH2 protein (PMID 25088689)
- [Diethylstilbestrol co-treated with Estradiol] results in increased expression of EZH2 mRNA (PMID 25088689)
- [Diethylstilbestrol co-treated with Estradiol] results in increased expression of EZH2 protein (PMID 25088689)
- [estradiol 3-benzoate co-treated with [Testosterone co-treated with Estradiol]] results in increased expression of F10 mRNA (PMID 32741896)
- [bisphenol A co-treated with Estradiol] results in increased expression of FAM118B mRNA (PMID 26496021)
- [bisphenol A co-treated with Estradiol] results in increased expression of FAM161A mRNA (PMID 26496021)
- [estradiol 3-benzoate co-treated with [Testosterone co-treated with Estradiol]] results in increased expression of FAM163B mRNA (PMID 32741896)
- [bisphenol A co-treated with Estradiol] results in decreased expression of FAM169A mRNA (PMID 26496021)
- [estradiol 3-benzoate co-treated with [Testosterone co-treated with Estradiol]] results in increased expression of FAM171B mRNA (PMID 32741896)
- [bisphenol A co-treated with Estradiol] results in decreased expression of FAM184A mRNA (PMID 26496021)
- [estradiol 3-benzoate co-treated with [Testosterone co-treated with Estradiol]] results in increased expression of FAM198A mRNA (PMID 32741896)
- [bisphenol A co-treated with Estradiol] results in increased expression of FAM25A mRNA (PMID 26496021)
- [estradiol 3-benzoate co-treated with [Testosterone co-treated with Estradiol]] results in increased expression of FAM26F mRNA (PMID 32741896)
- [bisphenol A co-treated with Estradiol] results in increased expression of FAM3B mRNA (PMID 26496021)
- [estradiol 3-benzoate co-treated with [Testosterone co-treated with Estradiol]] results in increased expression of FAM3B mRNA (PMID 32741896)
- [Estradiol co-treated with Plant Preparations] results in increased expression of FAM3B mRNA (PMID 26945725)
- [Testosterone co-treated with Estradiol] results in increased expression of FAM46A mRNA (PMID 32741896)
- [estradiol 3-benzoate co-treated with [Testosterone co-treated with Estradiol]] results in decreased expression of FAM83D mRNA (PMID 32741896)
- [estradiol 3-benzoate co-treated with [Testosterone co-treated with Estradiol]] results in increased expression of FAM89A mRNA (PMID 32741896)
- Estradiol results in increased expression of and results in increased secretion of FASLG protein (PMID 15545282)
- Tamoxifen inhibits the reaction [Estradiol results in increased expression of FASLG protein] (PMID 15545282)
- [estradiol 3-benzoate co-treated with [Testosterone co-treated with Estradiol]] results in increased expression of FBLN1 mRNA (PMID 32741896)
- [estradiol 3-benzoate co-treated with [Testosterone co-treated with Estradiol]] results in decreased expression of FBXO16 mRNA (PMID 32741896)
- [bisphenol A co-treated with Estradiol] results in decreased expression of FBXO3 mRNA (PMID 26496021)
- [bisphenol A co-treated with Estradiol] results in increased expression of FBXO36 mRNA (PMID 26496021)
- [estradiol 3-benzoate co-treated with [Testosterone co-treated with Estradiol]] results in increased expression of FCER1G mRNA (PMID 32741896)
- [estradiol 3-benzoate co-treated with [Testosterone co-treated with Estradiol]] results in increased expression of FCER2 mRNA (PMID 32741896)
- [bisphenol A co-treated with Estradiol] results in decreased expression of FCGBPL1 mRNA (PMID 26496021)
- [estradiol 3-benzoate co-treated with [Testosterone co-treated with Estradiol]] results in increased expression of FCGR1A mRNA (PMID 32741896)
- [estradiol 3-benzoate co-treated with [Testosterone co-treated with Estradiol]] results in increased expression of FCGR2A mRNA (PMID 32741896)
- [estradiol 3-benzoate co-treated with [Testosterone co-treated with Estradiol]] results in increased expression of FCGR2B mRNA (PMID 32741896)
- [estradiol 3-benzoate co-treated with [Testosterone co-treated with Estradiol]] results in increased expression of FCNB mRNA (PMID 32741896)
- [estradiol 3-benzoate co-treated with [Testosterone co-treated with Estradiol]] results in increased expression of FCRL2 mRNA (PMID 32741896)
- [estradiol 3-benzoate co-treated with [Testosterone co-treated with Estradiol]] results in increased expression of FCRL5 mRNA (PMID 32741896)
- [Testosterone co-treated with Estradiol] results in increased expression of FDPS mRNA (PMID 32741896)
- [estradiol 3-benzoate co-treated with [Testosterone co-treated with Estradiol]] results in increased expression of FERMT3 mRNA (PMID 32741896)
- [estradiol 3-benzoate co-treated with [Testosterone co-treated with Estradiol]] results in increased expression of FFAR4 mRNA (PMID 32741896)
- [estradiol 3-benzoate co-treated with [Testosterone co-treated with Estradiol]] results in increased expression of FGD2 mRNA (PMID 32741896)
- [bisphenol A co-treated with Estradiol] results in decreased expression of FGF1 mRNA (PMID 26496021)
- [bisphenol A co-treated with Estradiol] results in decreased expression of FGG mRNA (PMID 26496021)
- [estradiol 3-benzoate co-treated with [Testosterone co-treated with Estradiol]] results in increased expression of FGG mRNA (PMID 32741896)
- Tamoxifen inhibits the reaction [Estradiol results in decreased expression of FHL1 mRNA] (PMID 20149813)
- [bisphenol A co-treated with Estradiol] results in increased expression of FHL2 mRNA (PMID 26496021)
- [bisphenol A co-treated with Estradiol] results in decreased expression of FKBP11 mRNA (PMID 26496021)
- [bisphenol A co-treated with Estradiol] results in decreased expression of FKBP14 mRNA (PMID 26496021)
- [bisphenol A co-treated with Estradiol] results in decreased expression of FLOT2 mRNA (PMID 26496021)
- [estradiol 3-benzoate co-treated with [Testosterone co-treated with Estradiol]] results in increased expression of FLRT2 mRNA (PMID 32741896)
- [estradiol 3-benzoate co-treated with [Testosterone co-treated with Estradiol]] results in increased expression of FLT3 mRNA (PMID 32741896)
- [bisphenol A co-treated with Estradiol] results in increased expression of FLVCR2 mRNA (PMID 26496021)
- Resveratrol inhibits the reaction [Estradiol results in decreased expression of FMO1] (PMID 24894866)
- Resveratrol inhibits the reaction [Estradiol results in decreased expression of FMO1 mRNA] (PMID 24894866)
- [bisphenol A co-treated with Estradiol] results in increased expression of FMO5 mRNA (PMID 26496021)
- [estradiol 3-benzoate co-treated with [Testosterone co-treated with Estradiol]] results in increased expression of FN1 mRNA (PMID 32741896)
- [estradiol 3-benzoate co-treated with [Testosterone co-treated with Estradiol]] results in increased expression of FNDC1 mRNA (PMID 32741896)
- [estradiol 3-benzoate co-treated with [Testosterone co-treated with Estradiol]] results in decreased expression of FNDC5 mRNA (PMID 32741896)
- [estradiol 3-benzoate co-treated with [Testosterone co-treated with Estradiol]] results in increased expression of FNDC9 mRNA (PMID 32741896)
- [estradiol 3-benzoate co-treated with [Testosterone co-treated with Estradiol]] results in increased expression of FOLR2 mRNA (PMID 32741896)
- NPVF protein inhibits the reaction [Estradiol results in increased expression of FOS protein] (PMID 19022888)
- [estradiol 3-benzoate co-treated with [Testosterone co-treated with Estradiol]] results in increased expression of FOSL2 mRNA (PMID 32741896)
- [Testosterone co-treated with Estradiol] results in decreased expression of FOXA2 mRNA (PMID 32741896)
- [estradiol 3-benzoate co-treated with [Testosterone co-treated with Estradiol]] results in increased expression of FOXQ1 mRNA (PMID 32741896)
- [bisphenol A co-treated with Estradiol] results in increased expression of FPR2 mRNA (PMID 26496021)
- [bisphenol A co-treated with Estradiol] results in increased expression of FRMD3 mRNA (PMID 26496021)
- [bisphenol A co-treated with Estradiol] results in increased expression of FRMD4B mRNA (PMID 26496021)
- [estradiol 3-benzoate co-treated with [Testosterone co-treated with Estradiol]] results in decreased expression of FSBP mRNA (PMID 32741896)
- [estradiol 3-benzoate co-treated with [Testosterone co-treated with Estradiol]] results in increased expression of FSCN1 mRNA (PMID 32741896)
